hsa-let-7b-3p
Homo sapiens, DIANA-TarBase

Experimentally supported targets (61):
ACTR3, ADNP, ANGEL2, ANKRD52, ARF3, ARFGEF2, ARID5B, ASAP2, ATL2, BTG1, CCL7, CD2BP2, CDS2, CHD7, COL1A2, CSNK1A1, DCUN1D4, DYNC1LI2, ECT2, ELK4, EPM2AIP1, ETV5, FAM3C, FGF5, FSCN1,
GPR176, IRS2, KBTBD8, KLF6, KLHDC10, LARP4B, NCKAP1, OGA, OTUD4, PDS5B, PHC3, POU2F1, PSD3, PTER, PTGS2, PUM2, RAB14, RAB21, RHOBTB3, RTF1, SARAF, SLFN5, SOD2, ST8SIA4, STXBP5L,
TFG, THBS1, TTC33, TTYH3, YAP1, ZC3H12C, ZC3H8, ZNF107, ZNF217, ZNF367, ZNF736
